# 3-oxo-5alpha-steroid:(acceptor) delta4-oxidoreductase
KEGG reaction R01834

Equation:
5alpha-Androstane-3,17-dione + Acceptor <=> Androstenedione + Reduced acceptor

Compounds:
- Acceptor (C00028)
- Reduced acceptor (C00030)
- Androstenedione (C00280, C19H26O2)
- 5alpha-Androstane-3,17-dione (C00674, C19H28O2)

Substrate-product pairs:
- Androstenedione / 5alpha-Androstane-3,17-dione (RC00145)

Pathways:
- Steroid degradation (map00984)
- Microbial metabolism in diverse environments (map01120)

Enzymes:
- 3-oxo-5alpha-steroid 4-dehydrogenase (acceptor) (EC 1.3.99.5)

Orthologs:
- 3-oxo-5alpha-steroid 4-dehydrogenase (tesI, K16051)

Cross-references:
- RHEA: 51051
